5-hydroxydodecatetraenal polyketide synthase CpkB
KEGG ortholog K23366
Symbol: cpkB
EC: 2.3.1.281

Reactions catalysed
  6 Malonyl-CoA + 5 NADPH + NADH + 6 H+ <=> (2E,5S,6E,8E,10E)-5-Hydroxydodeca-2,6,8,10-tetraenal + 6 CoA + 5 NADP+ + NAD+ + 6 CO2 + 4 H2O (R12337)
